A KEGG ortholog group

Diseases
  Syndromic neurodevelopmental disorder (H02459)

Functional classification
  KEGG Orthology (KO) > Brite Hierarchies > Protein families: genetic information processing > Membrane trafficking
  Membrane trafficking > Protein recycling > Rab GTPases and associated proteins > Rab4 associated proteins

This ortholog is neurobeachin.
KEGG ortholog K24183
Symbol: NBEA

Genes in model organisms
  Homo sapiens (human): NBEA
  Mus musculus (house mouse): Nbea
  Drosophila melanogaster (fruit fly): rg
  Caenorhabditis elegans (nematode): sel-2
  Rattus norvegicus (rat): Nbea
  Danio rerio (zebrafish): nbeaa, nbeab

References
  Dyomin VG et al. BCL8 is a novel, evolutionarily conserved human gene family encoding proteins with presumptive protein kinase A anchoring function. Genomics 80:158-65 (2002) doi:10.1006/geno.2002.6822
